Organism: Bacillus anthracis (strain CDC 684 / NRRL 3495)

Sub-pathway: protein N(6)-(lipoyl)lysine from octanoyl-[acyl-carrier-protein]
Member: Lipoyl synthase, gene lipA (BAMEG_5262), UniProt C3LCA6, EC 2.8.1.8
  [[Fe-S] cluster scaffold protein carrying a second [4Fe-4S](2+) cluster] + N(6)-octanoyl-L-lysyl-[protein] + 2 oxidized [2Fe-2S]-[ferredoxin] + 2 S-adenosyl-L-methionine + 4 H(+) = [[Fe-S] cluster scaffold protein] + N(6)-[(R)-dihydrolipoyl]-L-lysyl-[protein] + 4 Fe(3+) + 2 hydrogen sulfide + 2 5'-deoxyadenosine + 2 L-methionine + 2 reduced [2Fe-2S]-[ferredoxin] [RHEA:16585]
  Cofactors: [4Fe-4S] cluster
  Location: Cytoplasm
  Function: Catalyzes the radical-mediated insertion of two sulfur atoms into the C-6 and C-8 positions of the octanoyl moiety bound to the lipoyl domains of lipoate-dependent enzymes, thereby converting the octanoylated domains into lipoylated derivatives.
  Evidence for the pathway: by sequence model

Pathway: protein lipoylation via endogenous pathway (protein modification) in Bacillus anthracis (strain CDC 684 / NRRL 3495).
